# NtrC - Sphingomonadales

Organism: Sphingomonadales
Source: RegPrecise 3
Regulator type: Transcription factor
Regulation mode: activator (repressor)
Genomes: Erythrobacter sp. NAP1 (9 genes); Novosphingobium aromaticivorans DSM 12444 (9 genes); Erythrobacter litoralis HTCC2594 (9 genes); Sphingopyxis alaskensis RB2256 (9 genes); Sphingomonas wittichii RW1 (7 genes); Sphingobium japonicum UT26S (9 genes)
Most common sites: TGCCTGTTTTTTAGGCA, TGCCCAATATTTAGGCA, TGCTCAAAAAATAAACA, TGATTAAACCTTAGGCA, TGCCCAAAATTTAGGCA, TGCCCGGAAACGAAGCA

Regulated gene orthologs, most conserved first:
- nifR3 (Nitrogen assimilation transcriptional regulator NtrX, Fis family): 6 of 6 genomes (NAP1_05550, Saro_1926, ELI_06285, Sala_1277, Swit_0245, SJA_C1-16750)
- ntrB (Nitrogen regulation protein NR(II) (EC 2.7.3.-)): 6 of 6 genomes (NAP1_05545, Saro_1927, ELI_06280, Sala_1276, Swit_0246, SJA_C1-16740)
- ntrC (Nitrogen regulation protein NR(I), Fis family): 6 of 6 genomes (NAP1_05540, Saro_1928, ELI_06275, Sala_1275, Swit_0247, SJA_C1-16730)
- glnK (Nitrogen regulatory protein P-II): 6 of 6 genomes (NAP1_12238, Saro_0693, ELI_13865, Sala_2326, Swit_1918, SJA_C1-01910)
- amtB (Ammonium transporter): 6 of 6 genomes (NAP1_12233, Saro_0694, ELI_13870, Sala_2327, Swit_1917, SJA_C1-01900)
- glnB (Glutamate synthase, large chain (EC 1.4.1.13)): 6 of 6 genomes (NAP1_00830, Saro_1109, ELI_01665, Sala_0148, Swit_4832, SJA_C1-19360)
- glnA (Glutamine synthetase type I (EC 6.3.1.2)): 6 of 6 genomes (NAP1_00825, Saro_1108, ELI_01660, Sala_0149, Swit_4831, SJA_C1-19370)
- ntrY (Nitrogen regulation protein NtrY, sensor kinase (EC 2.7.3.-)): 5 of 6 genomes (NAP1_05535, Saro_1929, ELI_06270, Sala_1274, SJA_C1-16720)
- ntrXY (Nitrogen assimilation transcriptional regulator NtrX, Fis family): 5 of 6 genomes (NAP1_05530, Saro_1930, ELI_06265, Sala_1273, SJA_C1-16710)

Biological process: Nitrogen assimilation
Effector: Phosphorylated NtrB, signal histidine kinase
Regulator family: Fis
